Kinase: Mapk9 (mitogen-activated protein kinase 9)
Species: Mus musculus
Database: PhosphoSitePlus kinase-substrate dataset
Notation: residue and position, then seven residues on each side, with modifiable residues in lower case

Substrates (16):
- Itpr1 (inositol 1,4,5-trisphosphate receptor 1): S1755 RPSGRREsLtsFGNG (in vivo, human kinase)
- H3f3b (H3.3 histone B): S28 ATkAArksAPSTGGV in Histone (in vitro)
- Rxra (retinoid X receptor alpha): S265 NMGLNPSsPNDPVTN in Hormone_recep (in vivo); S61 SPISTLSsPINGMGP in Nuc_recep-AF1 (in vivo); S75 PPFSVISsPMGPHSM in Nuc_recep-AF1 (in vivo); T87 HSMSVPTtPTLGFGT in Nuc_recep-AF1 (in vivo)
- H2ax (H2A.X variant histone): S139 GkKAsQAsQEy____ (in vivo and in vitro)
- Bcl2l11 (BCL2 like 11): S65 GPLAPPAsPGPFATR (in vitro, human kinase); S65 GPLAPPAsPGPFATR (in vivo)
- Cbx7 (chromobox 7): T119 TNGPPPWtPTLPSSE in CBX7_C (in vitro, human kinase)
- Irx3 (Iroquois related homeobox 3): S389 APPTLQLsPAAAAAA (in vivo, human kinase); S361 SLAETATsPDNPRRS (in vivo, human kinase)
- Lsr (lipolysis stimulated lipoprotein receptor): S288 PGDFDRTsSVGGHSS (in vivo)
- Ctnnb1 (catenin beta 1): S191 SRHAIMRsPQMVSAI (in vivo and in vitro, human kinase); S605 LFVQLLYsPIENIQR in Arm (in vivo and in vitro, human kinase)
- Stmn1 (stathmin 1): S38 sVPdFPLsPPKKKDL in Stathmin (in vitro, human kinase); S25 QAFELILsPRskEsV in Stathmin (in vitro, human kinase)
- Atf2 (activating transcription factor 2): T51 sVIVADQtPtPtRFL (in vivo, human kinase); T53 IVADQtPtPtRFLKN (in vivo, human kinase)
- Shc1 (src homology 2 domain-containing transforming protein C1): S36 TPPEELPsPSASSLG (in vitro, human kinase)
- Jun (Jun proto-oncogene, AP-1 transcription factor subunit): S63 kNsDLLtsPDVGLLK in Jun (in vivo, human kinase); S63 kNsDLLtsPDVGLLK in Jun (in vivo)
- Ets2 (Ets proto-oncogene 2, transcription factor): T72 SCELPLLtPCSKAVM (in vitro)
- Pou5f1 (POU domain, class 5, transcription factor 1): S347 VPVtALGsPMHSN__ (in vitro, human kinase)
- Map3k12 (mitogen-activated protein kinase kinase kinase 12): S533 RNVPQKLsPHSKRPD (in vivo and in vitro); T43 CtPEKDLtPTQCVLR (in vivo and in vitro)
